Organism: Glaesserella parasuis serovar 5 (strain SH0165) (Haemophilus parasuis)

Member: Anhydro-N-acetylmuramic acid kinase, gene anmK (HAPS_0706), UniProt B8F4V0, EC 2.7.1.170
  1,6-anhydro-N-acetyl-beta-muramate + ATP + H2O = N-acetyl-D-muramate 6-phosphate + ADP + H(+) [RHEA:24952]
  Evidence for the pathway: by sequence model
Member: N-acetylmuramic acid 6-phosphate etherase, gene murQ (HAPS_0707), UniProt B8F4V1, EC 4.2.1.126
  N-acetyl-D-muramate 6-phosphate + H2O = N-acetyl-D-glucosamine 6-phosphate + (R)-lactate [RHEA:26410]
  Function: Specifically catalyzes the cleavage of the D-lactyl ether substituent of MurNAc 6-phosphate, producing GlcNAc 6-phosphate and D-lactate. Together with AnmK, is also required for the utilization of anhydro-N-acetylmuramic acid (anhMurNAc) either imported from the medium or derived from its own cell wall murein, and thus plays a role in cell wall recycling.
  Evidence for the pathway: by sequence model
Member: Beta-hexosaminidase, gene nagZ (HAPS_1013), UniProt B8F5N0, EC 3.2.1.52
  Hydrolysis of terminal non-reducing N-acetyl-D-hexosamine residues in N-acetyl-beta-D-hexosaminides.
  Location: Cytoplasm
  Function: Plays a role in peptidoglycan recycling by cleaving the terminal beta-1,4-linked N-acetylglucosamine (GlcNAc) from peptide-linked peptidoglycan fragments, giving rise to free GlcNAc, anhydro-N-acetylmuramic acid and anhydro-N-acetylmuramic acid-linked peptides.
  Evidence for the pathway: by sequence model

Pathway: peptidoglycan recycling (cell wall biogenesis) in Glaesserella parasuis serovar 5 (strain SH0165) (Haemophilus parasuis).
